Defective RHAG causes regulator type Rh-null hemolytic anemia (RHN)

Organism: Homo sapiens
Source: Reactome R-HSA-5619042

Rhesus (Rh) blood group antigens consist of several membrane-associated polypeptides including RHAG, which is required for cell-surface expression of the complex. The Rh(null) phenotype arises from missing or severely deficient Rh antigens and sufferers present a clinical syndrome of varying severity characterised by abnormalities of red cell shape, cation transport and membrane phospholipid organisation. The human gene RHAG encodes a Rhesus blood group family type A glycoprotein (belonging to the SLC42 solute transporter family) which is expressed specifically in erythroid cells. A transport function for RHAG is suggested to mediate ammonium (NH4+) export from these cells and prevent toxic build-up of NH3/NH4+ (Westhoff et al. 2002, Ripoche et al. 2004). Defects in RHAG are the cause of regulator type Rh-null hemolytic anemia (RHN, Rh-deficiency syndrome). RHN is a form of chronic hemolytic anemia (Huang & Ye 2010).
PMID: 15572441, 11861637, 19953292

Part of: SLC transporter disorders

Steps:

(1) Defective RHAG does not transport NH4+ from cytosol to extracellular region (rbc)
Failed reaction: it does not take place, and no products form. Normal inputs: NH4+
Takes place in: cytosol
Defective catalyst: RHAG mutants [plasma membrane], lacking its normal ammonium channel activity
The human gene RHAG encodes a Rhesus blood group family type A glycoprotein which is expressed specifically in erythroid cells. It belongs to the SLC42 solute transporter family, possesses antigenic properties and is thought to contribute to the stability of the red cell membrane. A transport function for RHAG is suggested to mediate ammonium export from these cells. Defects in RHAG are the cause of regulator type Rh-null hemolytic anemia (RHN, Rh-deficiency syndrome) where the accumulation of NH4+ is thought to contribute to membrane instability. RHN is a form of chronic hemolytic anemia, due to morphologic and functional abnormalities of erythrocytes. Mutations that cause RHN include A373Lfs*15, G280R, G380V, P52Dfs*57, S79N and V270I (Cherif-Zahar et al. 1996, Huang et al. 1999).
Where:
  RHAG mutants = any of RHAG A363Lfs*15, RHAG G280R, RHAG G380V, RHAG P52Dfs*57, RHAG S79N, RHAG V270I
  RHAG A363Lfs*15: with Replacement of residues 363 to 376 by LHWVPLSEQQLLEV
  RHAG P52Dfs*57: with Replacement of residues 52 to 107 by DVPRCTCYDICWVWLPHDLPEEIWLQQCGYQPTRCCFGPPVGHYCTGNPAKPGTEI
PMID: 8563755, 10467273

Genes (1): RHAG